Regulon: MetR regulon
Species: Shewanella putrefaciens CN-32
Database: RegPrecise 3
Biological process: Methionine biosynthesis
Effector: Homocysteine
Regulator family: LysR
Regulator locus tag: Sputcn32_3173
Regulog: MetR - Shewanellaceae
Regulator type: Transcription factor
Regulation mode: activator (repressor)
Size: 7 genes in 6 operons
Method: comparative genomics reconstruction; positions are relative to the first gene's start codon

Regulated operons:
- metC. Site: ATGAGCCAAACTCAT at -141 (score 4.4). Genes: metC (Sputcn32_1736): Cystathionine beta-lyase (EC 4.4.1.8).
- metE. Sites: GTGAATTTCGCTCAT at -189 (score 4.4); TTGAAATCAATTCGG at -167 (score 4.3). Genes: metE (Sputcn32_3172): 5-methyltetrahydropteroyltriglutamate--homocysteine methyltransferase (EC 2.1.1.14).
- glyA. Site: ATGAGCCAAGTTCAA at -120 (score 4.4). Genes: glyA (Sputcn32_2780): Serine hydroxymethyltransferase (EC 2.1.2.1).
- metR. Sites: CCGAATTGATTTCAA at -48 (score 4.3); ATGAGCGAAATTCAC at -26 (score 4.4). Genes: metR (Sputcn32_3173): Homocysteine-responsive transcriptional regulator of methionine metabolism, LysR family.
- ilvI-ilvH. Site: TTGAAAATGTTTCAA at -243 (score 4.4). Genes: ilvI (Sputcn32_2138): Acetolactate synthase large subunit (EC 2.2.1.6); ilvH (Sputcn32_2139): Acetolactate synthase small subunit (EC 2.2.1.6).
- luxS. Site: TTGAGAGAATTTCAA at -278 (score 4.5). Genes: luxS (Sputcn32_0938): S-ribosylhomocysteine lyase (EC 4.4.1.21) / Autoinducer-2 production protein LuxS.
